IL10
Type: protein
Organism: Homo sapiens
Identifier: P22301
Protein name: Interleukin-10

Targets:
IL10 up-regulates IL10RA by binding. PMID 10347215
IL10 up-regulates the activity of IL10RA by binding. PMID 26260587
IL10 up-regulates IL10RB by binding. PMID 11035029, PMID 10347215
IL10 increases the expression of IL1RN by transcriptional regulation (indirect). PMID 20032313
IL10 represses the expression of SCN10A by transcriptional regulation (indirect). PMID 23357618
IL10 represses the expression of SCN11A by transcriptional regulation (indirect). PMID 23357618
IL10 represses the expression of SCN1A by transcriptional regulation (indirect). PMID 23357618
IL10 represses the expression of SCN2A by transcriptional regulation (indirect). PMID 23357618
IL10 represses the expression of SCN3A by transcriptional regulation (indirect). PMID 23357618
IL10 represses the expression of SCN4A by transcriptional regulation (indirect). PMID 23357618
IL10 represses the expression of SCN5A by transcriptional regulation (indirect). PMID 23357618
IL10 represses the expression of SCN8A by transcriptional regulation (indirect). PMID 23357618
IL10 represses the expression of SCN9A by transcriptional regulation (indirect). PMID 23357618